# SBH2, sphingoid base hydroxylase 2 (Arabidopsis thaliana)

Lipid-related gene in the LIPID MAPS Proteome Database (LMP011299). Gene ID 837990. UniProt Q9AST3.

Synonyms: F14L17.5; F14L17_5; SBH2; sphingoid base hydroxylase 2
EC Number: 1.14.13.169
Summary: Encodes one of the two redundant sphingoid base hydroxylases (SBH). Involved in sphingolipid trihydroxy long-chain base (4-hydroxysphinganine) biosynthesis. Double mutants of SBHs were dwarfed and not able to progress from vegetative to reproductive growth.
Catalytic Activity: Sphinganine + NADPH + O(2) = phytosphingosine + NADP(+) + H(2)O. {ECO:0000269 PubMed:11297741}.
Cofactor: Name=Fe cation; Xref=ChEBI:CHEBI:24875; Evidence={ECO:0000250};
Disruption Phenotype: No visible phenotype; due to the redundancy with SBH1. Sbh1 and sbh2 double mutants are severely dwarfed, do not progress from vegetative to reproductive growth and have enhanced expression of programmed cell death associated-genes. {ECO:0000269 PubMed:18612100}.
Function: Involved in sphingolipid trihydroxy long-chain base (4- hydroxysphinganine) biosynthesis. Can use C18- and C20-sphinganine as substrates to produce C18- and C20-phytosphinganines (D-ribo-2- amino-1,3,4-trihydroxyoctadecane and -eicosane). {ECO:0000269 PubMed:11297741, ECO:0000269 PubMed:18612100}.
Pathway: Membrane lipid metabolism; sphingolipid biosynthesis.
Similarity: Belongs to the sterol desaturase family. {ECO:0000305}.
Subcellular Location: Endoplasmic reticulum membrane {ECO:0000269 PubMed:18612100}; Multi-pass membrane protein {ECO:0000269 PubMed:18612100}.
Tissue Specificity: Ubiquitous, with higher levels in flowers and roots. {ECO:0000269 PubMed:18612100}.
KEGG pathways: Metabolic pathways; Sphingolipid metabolism
BioCyc pathways: sphingolipid biosynthesis (plants)
GO function: iron ion binding (IEA); sphingosine hydroxylase activity (IGI)
GO process: fatty acid biosynthetic process (IEA); photomorphogenesis (IMP); sphingoid biosynthetic process (IMP)
GO component: endoplasmic reticulum (IDA); Golgi apparatus (IDA); integral component of membrane (IEA)
Domains: Fatty_acid_hydroxylase